EC 1.12.98.2: 5,10-methenyltetrahydromethanopterin hydrogenase (BRENDA)
Reaction: H2 + 5,10-methenyltetrahydromethanopterin = H+ + 5,10-methylenetetrahydromethanopterin
Class: Oxidoreductases > Acting on hydrogen as donor > With other, known, physiological acceptors
Synonyms: 5,10-methylene-H4MPT dehydrogenase, Dehydrogenase, methylenetetrahydromethanopterin, EC 1.12.99.4, H2-forming methylenetetrahydromethanopterin dehydrogenase, H2-forming N5,N10-Methenyltetrahydromethanopterin dehydrogenase, Hmd, methylenetetrahydromethanopterin dehydrogenase, N5,N10-methenyltetrahydromethanopterin hydrogenase, N5,N10-Methylenetetrahydromethanopterin dehydrogenase, N5,N10-methylenetetrahydromethanopterin dehydrogenase (H2-forming)
BRENDA pathways: methanogenesis from CO2
KEGG pathways: Methane metabolism
MetaCyc pathways: methanogenesis from H2 and CO2; reductive acetyl coenzyme A pathway II (autotrophic methanogens)

Protein:
- Methanothermobacter thermautotrophicus, Methanothermobacter thermautotrophicus Marburg / DSM 2133, Methanothermococcus thermolithotrophicus, Methanopyrus kandleri, Methanocaldococcus jannaschii, Methanothermobacter marburgensis [Schwoerer 1993, von Bunau 1991, Klein 1995, Schleucher 1994, Zirngibl 1990, Afting 1998, Hartmann 1996, Ma 1991, Lyon 2004a, Bartoschek 2003, Lyon 2004b, Pilak 2006]
- DSMZ 2133; Methanothermobacter marburgensis [Lyon 2004a]
- formerly Methanobacterium thermoautotrophicum, strains deltaH and TM, two different isoforms of enzyme, first isoform in early and middle stages of cultivation and is F420 dependent (mtd-isoform), second isoform in late stages of cultivation is H2-dependent (mth-isoform); Methanothermobacter thermautotrophicus [Luo 2002]
- hmd (P32440); Methanothermobacter marburgensis, Methanothermobacter marburgensis DSM 2133 [Zirngibl 1992]
- hmd (P32441); Methanothermobacter wolfeii, Methanothermobacter wolfeii DSM 2970 [Zirngibl 1992]
- hmd (Q02394); Methanopyrus kandleri, Methanopyrus kandleri DSM 6324 [Zirngibl 1992]
- hmd (Q58194); Methanocaldococcus jannaschii [Goldman 2009]

Reaction and mechanism:
- H2 + 5,10-methenyltetrahydromethanopterin = H+ + 5,10-methylenetetrahydromethanopterin (mechanism); Methanothermobacter thermautotrophicus [Klein 1995]
- H2 + 5,10-methenyltetrahydromethanopterin = H+ + 5,10-methylenetetrahydromethanopterin (stereoselective hydride transfer); Methanothermobacter thermautotrophicus [Schleucher 1994]

Natural substrates and products:
- the enzyme is involved in methanogenesis from CO2 and H2; Methanopyrus kandleri [Ma 1991]
- under conditions of nickel limitation, the reduction of F420 with H2 is catalyzed by the metal-free methylenetetrahydromethanopterin dehydrogenase system which is composed of H2-forming methylenetetrahydromethanopterin dehydrogenase and F420-dependent methylenetetrahydromethanopterin dehydrogenase; Methanothermobacter thermautotrophicus [Afting 1998]
- 5,10-methenyltetrahydromethanopterin + H2 -> 5,10-methylenetetrahydromethanopterin + H+ (Hmd catalyzes a step in the hydrogenotrophic methanogenesis pathway in class I methanogens); Methanocaldococcus jannaschii [Goldman 2009]
- 5,10-methenyltetrahydromethanopterin + H2 -> 5,10-methylenetetrahydromethanopterin + H+ (involved in methanogenesis); Methanothermobacter thermautotrophicus [Luo 2002]
- 5,10-methenyltetrahydromethanopterin + H2 <=> 5,10-methylenetetrahydromethanopterin + H+ (involved in methanogenesis); Methanocaldococcus jannaschii, Methanothermobacter marburgensis [Lyon 2004a, Bartoschek 2003, Lyon 2004b]

Substrates and products:
- no reduction of methyl viologen or methyl blue; Methanocaldococcus jannaschii, Methanothermobacter marburgensis [Lyon 2004a]
- no reduction of viologen dyes in the presence of H2; Methanothermobacter marburgensis [Lyon 2004b]
- 5,10-methenyltetrahydromethanopterin + H2 -> 5,10-methylenetetrahydromethanopterin + H+; Methanothermobacter thermautotrophicus [Luo 2002]
- 5,10-methenyltetrahydromethanopterin + H2 <=> 5,10-methylenetetrahydromethanopterin + H+; Methanocaldococcus jannaschii, Methanothermobacter marburgensis [Lyon 2004a, Bartoschek 2003]
- 5,10-methenyltetrahydromethanopterin + H2 <=> 5,10-methylenetetrahydromethanopterin + H+ (reverse reaction under argon atmosphere); Methanothermobacter marburgensis [Lyon 2004b]
- H+ + 5,10-methylenetetrahydromethanopterin <=> H2 + 5,10-methenyltetrahydromethanopterin; Methanothermobacter wolfeii, Methanothermobacter wolfeii DSM 2970 [Zirngibl 1992]
- H+ + 5,10-methylenetetrahydromethanopterin <=> H2 + 5,10-methenyltetrahydromethanopterin (the purified enzyme does not catalyze the reduction of viologen dyes, of methylene blue, of flavins, of pyridine nucleotides); Methanothermobacter marburgensis, Methanothermobacter marburgensis DSM 2133 [Zirngibl 1992]
- N5,N10-methylenetetrahydromethanopterin + H+ -> N5,N10-methenyltetrahydromethanopterin + H2; Methanothermobacter thermautotrophicus, Methanothermobacter thermautotrophicus Marburg / DSM 2133 [von Bunau 1991, Schleucher 1994, Afting 1998]
- N5,N10-methylenetetrahydromethanopterin + H+ -> N5,N10-methenyltetrahydromethanopterin + H2 (no reaction with viologen dyes); Methanothermobacter thermautotrophicus, Methanothermobacter thermautotrophicus Marburg / DSM 2133 [Zirngibl 1990]
- N5,N10-methylenetetrahydromethanopterin + H+ -> N5,N10-methenyltetrahydromethanopterin + H2 (no reaction with: coenzyme F420, NAD+, NADP+); Methanothermobacter thermautotrophicus, Methanothermobacter thermautotrophicus Marburg / DSM 2133, Methanopyrus kandleri [Zirngibl 1990, Ma 1991]
- N5,N10-methylenetetrahydromethanopterin + H+ -> N5,N10-methenyltetrahydromethanopterin + H2 (r); Methanothermobacter thermautotrophicus, Methanothermobacter thermautotrophicus Marburg / DSM 2133, Methanothermococcus thermolithotrophicus, Methanopyrus kandleri [Schwoerer 1993, Klein 1995, Zirngibl 1990, Hartmann 1996, Ma 1991]
- N5,N10-methylenetetrahydromethanopterin + H+ -> N5,N10-methenyltetrahydromethanopterin + H2 (reverse reaction is favoured under alkaline conditions); Methanopyrus kandleri [Ma 1991]

Cofactors:
- enzyme contains iron bound to a cofactor of unknown structure; Methanocaldococcus jannaschii [Lyon 2004a]
- enzyme contains iron bound to a mercaptoethanol-extractable cofactor of unknown structure; Methanothermobacter marburgensis [Lyon 2004a]
- enzyme contains iron bound to a mercaptoethanol-extractable cofactor of unknown structure, contains intrinsic CO bound to iron; Methanothermobacter marburgensis [Lyon 2004b]
- tightly binds an iron-containing cofactor. The iron is coordinated by two CO molecules, one sulfur and a pyridone derivative, which is linked via a phosphodiester bond to a guanosine base; Methanocaldococcus jannaschii, Methanopyrus kandleri [Pilak 2006]
- coenzyme F420; Methanocaldococcus jannaschii [Goldman 2009]

Metals and ions:
- lack of redoxactive transition metals; Methanothermobacter marburgensis [Bartoschek 2003]
- metal-free protein; Methanothermobacter thermautotrophicus [Afting 1998]
- no iron-sulfur-cluster; Methanothermobacter marburgensis [Lyon 2004b]
- no iron-sulfur-cluster or nickel; Methanocaldococcus jannaschii, Methanothermobacter marburgensis [Lyon 2004a]
- the enzyme does not contain iron-sulfur clusters, nickel, or flavins; Methanothermobacter marburgensis [Zirngibl 1992]
- the enzyme does not contain nickel or iron/sulfur clusters; Methanothermobacter thermautotrophicus [Schleucher 1994, Hartmann 1996]
- Fe (Hmd holoenzyme is comprised of 2 iron atoms, each iron atom coordinates the reduction of methenyltetrahydromethanopterin and oxidation of H2 while bound to both Hmd and a cofactor molecule); Methanocaldococcus jannaschii [Goldman 2009]
- Fe (tightly binds an iron-containing cofactor. The iron is coordinated by two CO molecules, one sulfur and a pyridone derivative, which is linked via a phosphodiester bond to a guanosine base); Methanopyrus kandleri [Pilak 2006]
- Fe (tightly binds an iron-containing cofactor. The iron is coordinated by two CO molecules, one sulphur and a pyridone derivative, which is linked via a phosphodiester bond to a guanosine base); Methanocaldococcus jannaschii [Pilak 2006]
- Iron (contains approximately 1 mol of iron per mol of enzyme); Methanothermobacter thermautotrophicus [Zirngibl 1990]
- Iron (enzyme contains iron bound to a cofactor of unknown structure, one iron per monomer, iron is released from cofactor upon light inactivation); Methanocaldococcus jannaschii [Lyon 2004a]
- Iron (enzyme contains iron bound to a mercaptoethanol-extractable cofactor of unknown structure, one iron per monomer, iron is released from cofactor upon light inactivation); Methanothermobacter marburgensis [Lyon 2004a]
- Iron (enzyme contains iron bound to an mercaptoethanol-extractable cofactor of unknown structure, contains intrinsic CO bound to iron); Methanothermobacter marburgensis [Lyon 2004b]
- KCl (the enzyme requires the presence of salts, 50% of maximal activity is reached at 100 mM potassium phosphate, KCl or NaCl); Methanopyrus kandleri [Ma 1991]
- NaCl (the enzyme requires the presence of salts, 50% of maximal activity is reached at 100 mM potassium phosphate, KCl or NaCl); Methanopyrus kandleri [Ma 1991]
- Nickel (contains less than 0.1 mol Ni per mol of enzyme); Methanothermobacter thermautotrophicus [Zirngibl 1990]
- potassium phosphate (the enzyme requires the presence of salts, 50% of maximal activity is reached at 100 mM potassium phosphate, KCl or NaCl); Methanopyrus kandleri [Ma 1991]
- Zn2+ (the zinc content varies from preparation to preparation between 0.5-4 mol zinc/mol enzyme); Methanothermobacter marburgensis [Zirngibl 1992]

Inhibitors (-):
- CN-; Methanothermobacter marburgensis [Lyon 2004a]
- CN- (reversible); Methanothermobacter marburgensis [Lyon 2004b]
- CO (high concentrations); Methanocaldococcus jannaschii [Lyon 2004a]
- CO (high concentrations, reversible); Methanothermobacter marburgensis [Lyon 2004a]
- CO (reversible); Methanothermobacter marburgensis [Lyon 2004b]
- cyanide (1 mM, 50% inhibition); Methanothermobacter marburgensis [Zirngibl 1992]
- H2 (inhibits formation of N5,N10-methenyltetrahydromethanopterin); Methanothermobacter thermautotrophicus [Zirngibl 1990]

Ki:
- 0.01 mM for CO (pH 6.0, 40°C, under N2); Methanothermobacter marburgensis [Lyon 2004b]
- 0.1 mM for CN- (pH 6.0, 40°C, under N2); Methanothermobacter marburgensis [Lyon 2004b]
- 0.1 mM for CN- (pH 6.0, 40°C, under N2, substrate concentration of 0.003 mM); Methanothermobacter marburgensis [Lyon 2004a]
- 0.2 mM for CN- (pH 6.0, 40°C, under N2, substrate concentration of 0.01 mM); Methanothermobacter marburgensis [Lyon 2004a]

KM:
- 0.002 mM for H+ (pH 5.7); Methanopyrus kandleri [Ma 1991]
- 0.02 mM for 5,10-methylenetetrahydromethanopterin (pH and temperature not specified in the publication); Methanothermobacter wolfeii [Zirngibl 1992]
- 0.02 mM for N5,N10-methylenetetrahydromethanopterin; Methanothermobacter thermautotrophicus [von Bunau 1991, Zirngibl 1990]
- 0.04 mM for 5,10-methylenetetrahydromethanopterin (pH 6.5, 60°C); Methanothermobacter marburgensis [Zirngibl 1992]
- 0.04 mM for N5,N10-methylenetetrahydromethanopterin; Methanothermobacter thermautotrophicus [Schwoerer 1993]
- 0.05 mM for 5,10-methenyltetrahydromethanopterin (pH 7.5, 60°C); Methanothermobacter marburgensis [Zirngibl 1992]
- 0.05 mM for N5,N10-methylenetetrahydromethanopterin; Methanopyrus kandleri [Ma 1991]
- 0.06 mM for N5,N10-methylenetetrahydromethanopterin; Methanothermococcus thermolithotrophicus [Hartmann 1996]
- 0.07 mM for 5,10-methenyltetrahydromethanopterin (pH and temperature not specified in the publication); Methanothermobacter wolfeii [Zirngibl 1992]
- 0.15 mM for H2; Methanothermococcus thermolithotrophicus [Hartmann 1996]
- 0.85 mM for N5,N10-methenyltetrahydromethanopterin; Methanothermococcus thermolithotrophicus [Hartmann 1996]
- for H2 (apparent Km for H2 is 60%); Methanothermobacter wolfeii [Zirngibl 1992]
- for H2 (the apparent Km for H2 is estimated to be approximately 60% H2 in the gas phase); Methanothermobacter marburgensis [Zirngibl 1992]

kcat:
- 1462 s-1 for 5,10-methylenetetrahydromethanopterin (pH 6.5, 60°C); Methanothermobacter marburgensis [Zirngibl 1992]
- 975 s-1 for 5,10-methenyltetrahydromethanopterin (pH 7.5, 60°C); Methanothermobacter marburgensis [Zirngibl 1992]

Specific activity:
- 1250 µmol/min/mg (pH 6, 60°C); Methanothermobacter marburgensis [Zirngibl 1992]
- 360 µmol/min/mg; Methanopyrus kandleri [Ma 1991]
- 440 µmol/min/mg; Methanothermococcus thermolithotrophicus [Hartmann 1996]
- 610 µmol/min/mg (purified enzyme, pH 6.0, 40°C, under N2); Methanothermobacter marburgensis [Lyon 2004a]
- 750 µmol/min/mg; Methanothermobacter thermautotrophicus [Zirngibl 1990]
- 800 µmol/min/mg; Methanothermobacter thermautotrophicus [von Bunau 1991]

Subunits:
- x * 38000; Methanothermobacter marburgensis [Lyon 2004b]
- dimer (2 * 40000, SDS-PAGE); Methanothermobacter marburgensis [Lyon 2004a]
- dimer (2 * 43000, SDS-PAGE); Methanothermobacter wolfeii [Zirngibl 1992]
- homodimer; Methanothermobacter marburgensis [Zirngibl 1992]
- homodimer (2 * 38000, structural modeling of Hmd enzyme reveals a common structural arrangement comprised of one large N-terminal domain containing alpha-helices and beta-sheets and one smaller C-terminal domain containing only alpha-helices); Methanocaldococcus jannaschii [Goldman 2009]
- monomer (x * 43000, SDS-PAGE); Methanothermobacter thermautotrophicus [Schwoerer 1993, von Bunau 1991, Zirngibl 1990]
- tetramer (4 * 37992, calculation from nucleotide sequence); Methanothermococcus thermolithotrophicus [Hartmann 1996]
- tetramer (4 * 38038, MALDI-TOF-MS analysis of peptides obtained by BrCN cleavage); Methanothermococcus thermolithotrophicus [Hartmann 1996]
- tetramer (4 * 43000, SDS-PAGE); Methanothermococcus thermolithotrophicus [Hartmann 1996]
- tetramer (4 * 44000, SDS-PAGE); Methanopyrus kandleri [Ma 1991]

Molecular weight:
- 150000 Da (gel filtration); Methanothermococcus thermolithotrophicus [Hartmann 1996]
- 170000 Da (gel filtration); Methanopyrus kandleri [Ma 1991]
- 37992 Da (4 * 37992, calculation from nucleotide sequence); Methanothermococcus thermolithotrophicus [Hartmann 1996]
- 38000 Da (the Hmd holoenzyme is comprised of a homodimer of 38 kDa subunits, 2 pyridone derivative cofactor molecules and 2 iron atoms); Methanocaldococcus jannaschii [Goldman 2009]
- 38000 Da (x * 38000); Methanothermobacter marburgensis [Lyon 2004b]
- 38038 Da (4 * 38038, MALDI-TOF-MS analysis of peptides obtained by BrCN cleavage); Methanothermococcus thermolithotrophicus [Hartmann 1996]
- 40000 Da (2 * 40000, SDS-PAGE); Methanothermobacter marburgensis [Lyon 2004a]
- 43000 Da; Methanothermobacter marburgensis [Zirngibl 1992]
- 43000 Da (2 * 43000, SDS-PAGE); Methanothermobacter wolfeii [Zirngibl 1992]
- 43000 Da (4 * 43000, SDS-PAGE); Methanothermococcus thermolithotrophicus [Hartmann 1996]
- 43000 Da (x * 43000, SDS-PAGE); Methanothermobacter thermautotrophicus [Schwoerer 1993, von Bunau 1991, Zirngibl 1990]
- 44000 Da (4 * 44000, SDS-PAGE); Methanopyrus kandleri [Ma 1991]
- 45000 Da (gradient PAGE); Methanothermobacter thermautotrophicus [Zirngibl 1990]
- 92000 Da; Methanothermobacter wolfeii [Zirngibl 1992]

pH optimum:
- 6.5; Methanothermobacter thermautotrophicus, Methanothermobacter marburgensis [Schwoerer 1993, von Bunau 1991, Zirngibl 1990, Zirngibl 1992]

pH range:
- 4.5-7 (reaction rate increases hyperbolically with the proton concentration between pH 7 and pH 4.5); Methanopyrus kandleri [Ma 1991]

Temperature optimum:
- 60 °C; Methanothermobacter thermautotrophicus [Schwoerer 1993, von Bunau 1991]
- 60 °C (in 120 mM potassium phosphate pH 6); Methanothermobacter marburgensis [Zirngibl 1992]
- 80 °C; Methanothermococcus thermolithotrophicus [Hartmann 1996]

Temperature range:
- 40-65 °C (2.5-fold higher activity at 65°C than at 40°C); Methanothermobacter marburgensis [Lyon 2004a]

pI:
- 4.4 (isoelectric focussing); Methanothermobacter marburgensis [Zirngibl 1992]

Thermal stability:
- 60 °C (30 min, 50% inactivation); Methanothermobacter marburgensis [Zirngibl 1992]
- 90 °C (60 min, stable, enzyme in cell extract); Methanopyrus kandleri [Ma 1991]
- 90 °C (rapid inactivation of purified enzyme); Methanopyrus kandleri [Ma 1991]

Stability:
- 50% loss of activity after freezing and thawing; Methanothermococcus thermolithotrophicus [Hartmann 1996]
- enzyme and cofactor are light sensitive; Methanothermobacter marburgensis [Lyon 2004b]
- sensitive to UV-A/blue light, CO protects from inactivation; Methanocaldococcus jannaschii, Methanothermobacter marburgensis [Lyon 2004a]
- the rate of inactivation increases upon dilution and in the presence of O2 and decreases upon the addition of 5 mg/ml albumin; Methanothermococcus thermolithotrophicus [Hartmann 1996]

Storage:
- -20°C, under N2 gas phase, 20% loss of activity within 2 weeks; Methanopyrus kandleri [Ma 1991]
- 4°C, pH 7.6, 50 mM Tris-HCl, 20% glycerol, under N2 gas phase, 50% loss of activity after 1 week; Methanothermobacter thermautotrophicus [Zirngibl 1990]

Oxidation stability:
- enzyme is rapidly inactivated upon exposure to oxygen; Methanothermobacter marburgensis [Lyon 2004a]
- purified enzyme is very labile even under strictly anoxic conditions; Methanothermococcus thermolithotrophicus [Hartmann 1996]
- rapidly inactivated in the presence of molecular oxygen. The rate of inactivation increases in the presence of dithiothreitol (2 mM) or of mercaptoethanol (5 mM); Methanothermobacter marburgensis [Zirngibl 1992]
- stable to O2; Methanothermobacter thermautotrophicus [von Bunau 1991]
- the enzyme is much more sensitive towards inactivation by O2 than the enzyme from Methanothermobacter marburgensis; Methanothermobacter wolfeii [Zirngibl 1992]

Crystal structure:
- hanging-drop or sitting-drop, vapour diffusion method. Crystal structure of the Hmd apoenzyme from Methanocaldococcus jannaschii at 1.75 A resolution; Methanocaldococcus jannaschii [Pilak 2006]
- hanging-drop or sitting-drop, vapour diffusion method. Crystal structure of the Hmd apoenzyme from Methanocaldococcus jannaschii at 2.4 A resolution; Methanopyrus kandleri [Pilak 2006]

Cloning:
- expressed in Escherichia coli; Methanocaldococcus jannaschii [Lyon 2004a]

Purification:
- all purification steps are performed in the dark; Methanothermobacter marburgensis [Lyon 2004a]

Names used:
- H2-forming methylenetetrahydromethanopterin dehydrogenase; Methanocaldococcus jannaschii, Methanothermobacter marburgensis [Goldman 2009, Zirngibl 1992]
- Hmd; Methanocaldococcus jannaschii [Goldman 2009]

References:
[Schwoerer 1993] Schwoerer, B.; Fernandez, V.M.; Zirngibl, C.; Thauer, R.K. H2-Forming N5,N10-methylenetetrahydromethanopterin dehydrogenase from Methanobacterium thermoautotrophicum (1993), Eur. J. Biochem., 212, 255-261.
[von Bunau 1991] von Bunau, R.; Zirngibl, C.; Thauer, R.K.; Klein, A. Hydrogen-forming and coenzyme-F420-reducing methylene tetrahydromethanopterin dehydrogenase are genetically distinct enzymes in Methanobacterium thermoautotrophicum (1991), Eur. J. Biochem., 202, 1205-1208.
[Klein 1995] Klein, A.R.; Fernandez, V.M.; Thauer, R.K. H2-forming N5,N10-methylenetetrahydromethanopterin dehydrogenase: mechanism of H2 formation analyzed using hydrogen isotopes (1995), FEBS Lett., 368, 203-206.
[Schleucher 1994] Schleucher, J.; Griesinger, C.; Schwörer, B.; Thauer, R.K. H2-Forming N5,N10-methylenetetrahydromethanopterin dehydrogenase from Methanobacterium thermoautotrophicum catalyzes a stereoselective hydride transfer as determined by two-dimensional NMR spectroscopy (1994), Biochemistry, 33, 3986-3993.
[Zirngibl 1990] Zirngibl, C.; Hedderich, R.; Thauer, R.K. N5,N10-Methylenetetrahydromethanopterin dehydrogenase from Methanobacterium thermoautotrophicum has hydrogenase activity (1990), FEBS Lett., 261, 112-116.
[Afting 1998] Afting, C.; Hochheimer, A.; Thauer, R.K. Function of H2-forming methylenetetrahydromethanopterin dehydrogenase from Methanobacterium thermoautotrophicum in coenzyme F420 reduction with H2 (1998), Arch. Microbiol., 169, 206-210.
[Hartmann 1996] Hartmann, G.C.; Klein, A.R.; Linder, M.; Thauer, R.K. Purification, properties and primary structure of H2-forming N5,N10-methylenetetrahydromethanopterin dehydrogenase from Methanococcus thermolithotrophicus (1996), Arch. Microbiol., 165, 187-193.
[Ma 1991] Ma, M.; Zirngibl, C.; Linder, D.; Stetter, K.O.; Thauer, R.K. N5,N10-Methylenetetrahydromethanopterin dehydrogenase (H2-forming) from the extreme thermophile Methanopyrus kandleri (1991), Arch. Microbiol., 156, 43-48.
[Luo 2002] Luo, H.W.; Zhang, H.; Suzuki, T.; Hattori, S.; Kamagata, Y. Differential expression of methanogenesis genes of Methanothermobacter thermoautotrophicus (formerly Methanobacterium thermoautotrophicum) in pure culture and in cocultures with fatty acid-oxidizing syntrophs (2002), Appl. Environ. Microbiol., 68, 1173-1179.
[Lyon 2004a] Lyon, E.J.; Shima, S.; Buurman, G.; Chowdhuri, S.; Batschauer, A.; Steinbach, K.; Thauer, R.K. UV-A/blue-light inactivation of the ‘metal-free’ hydrogenase (Hmd) from methanogenic archaea. The enzyme contains functional iron after all (2004), Eur. J. Biochem., 271, 195-204.
[Bartoschek 2003] Bartoschek, S.; Buurman, G.; Geierstanger, B.H.; Lapham, J.; Griesinger, C. Measurement and ab initio calculation of CSA/dipole-dipole cross-correlated relaxation provide insight into the mechanism of a H2-forming dehydrogenase (2003), J. Am. Chem. Soc., 125, 13308-13309.
[Lyon 2004b] Lyon, E.J.; Shima, S.; Boecher, R.; Thauer, R.K.; Grevels, F.W.; Bill, E.; Roseboom, W.; Albracht, S.P.J. Carbon monoxide as an intrinsic ligand to iron in the active site of the iron-sulfur-cluster-free hydrogenase H2-forming methylenetetrahydromethanopterin dehydrogenase as revealed by infrared spectroscopy (2004), J. Am. Chem. Soc., 126, 14239-14248.
[Pilak 2006] Pilak, O.; Mamat, B.; Vogt, S.; Hagemeier, C.H.; Thauer, R.K.; Shima, S.; Vonrhein, C.; Warkentin, E.; Ermler, U. The Crystal structure of the apoenzyme of the iron-sulphur cluster-free hydrogenase (2006), J. Mol. Biol., 358, 798-809.
[Goldman 2009] Goldman, A.; Leigh, J.; Samudrala, R. Comprehensive computational analysis of Hmd enzymes and paralogs in methanogenic Archaea (2009), BMC Evol. Biol., 9, 199-210.
[Zirngibl 1992] Zirngibl, C.; Van Dongen, W.; Schwörer, B.; Von Bünau, R.; Richter, M.; Klein, A.; Thauer, R.K. H2-forming methylenetetrahydromethanopterin dehydrogenase, a novel type of hydrogenase without iron-sulfur clusters in methanogenic archaea (1992), Eur. J. Biochem., 208, 511-520.